EC 3.6.4.6: vesicle-fusing ATPase

Reaction catalysed:
- ATP + H2O = ADP + phosphate + H(+)
Comments:
- A large family of ATP-hydrolyzing enzymes involved in the heterotypic fusion of membrane vesicles with target membranes and the homotypic fusion of various membrane compartments.
- They belong to the AAA-type (ATPase associated with a variety of cell activities) ATPase superfamily.
- They include peroxin, which apparently is involved in Zellweger's syndrome.
Class: Hydrolases (EC 3.-.-.-) > Acting on acid anhydrides (EC 3.6.-.-) > Acting on ATP; involved in cellular and subcellular movement (EC 3.6.4.-)
Rhea reactions: ATP + H2O = ADP + phosphate + H(+) (RHEA:13065)
Cofactors recorded on its proteins: Mg(2+) (12)

Swiss-Prot proteins (65 in 32 organisms):
- Agrobacterium fabrum (strain C58 / ATCC 33970) (Agrobacterium tumefaciens (strain C58)): virB4 (P17794), virD4 (P18594), virB11 (P07169)
- Agrobacterium tumefaciens: virB4 (P0A3W0), virD4 (P09817), virB11 (P0A3F8)
- Agrobacterium tumefaciens (strain 15955): virB4 (P0A3W1), virB11 (P0A3F9)
- Arabidopsis thaliana (Mouse-ear cress): NSF (Q9M0Y8), SKD1 (Q9ZNT0)
- Aspergillus nidulans (strain FGSC A4 / ATCC 38163 / CBS 112.46 / NRRL 194 / M139) (Emericella nidulans): cdc48 (Q5AWS6)
- Bartonella henselae (strain ATCC 49882 / DSM 28221 / CCUG 30454 / Houston 1) (Rochalimaea henselae): virB4 (Q9R2W4), virD4 (Q6G2A8), virB11 (Q9RNC7)
- Bartonella quintana (strain Toulouse) (Rochalimaea quintana): virB4 (Q6FYW7), virD4 (Q6FYV9), virB11 (Q6FYW0)
- Bombyx mori (Silk moth): VPS4 (D0FH76)
- Bos taurus (Bovine): VCP (Q3ZBT1), VPS4B (Q0VD48)
- Brucella abortus (strain 2308): virB4 (Q2YIT8), virB11 (Q2YJ82)
- Brucella abortus biovar 1 (strain 9-941): virB4 (P0C525), virB11 (P0C534)
- Brucella melitensis biotype 1 (strain ATCC 23456 / CCUG 17765 / NCTC 10094 / 16M): virB4 (Q8YDZ4), virB11 (Q8YDY9)
- Brucella suis biovar 1 (strain 1330): virB4 (Q9RPY1), virB11 (Q8FXK7)
- Caenorhabditis elegans: nsf-1 (Q94392), cdc-48.1 (P54811), cdc-48.2 (P54812)
- Cricetulus griseus (Chinese hamster) (Cricetulus barabensis griseus): NSF (P18708)
- Danio rerio (Zebrafish) (Brachydanio rerio): vcp (Q7ZU99)
- Dictyostelium discoideum (Social amoeba): nsfA (Q75JI3), vps4 (Q54PT2)
- Drosophila melanogaster (Fruit fly): comt (P46461), Nsf2 (P54351), TER94 (Q7KN62)
- Encephalitozoon cuniculi (strain GB-M1) (Microsporidian parasite): CDC48 (Q8SSJ5)
- Escherichia coli: trwB (Q04230), trwD (O50338), trwK (O50330)
- Homo sapiens (Human): NSF (P46459), VCP (P55072), VPS4A (Q9UN37), VPS4B (O75351)
- Mus musculus (Mouse): Nsf (P46460), Vcp (Q01853), Vps4a (Q8VEJ9), Vps4b (P46467)
- Oryza sativa subsp. japonica (Rice): NSF (Q0DGP6)
- Pongo abelii (Sumatran orangutan) (Pongo pygmaeus abelii): NSF (Q5R410), VPS4B (Q5R658)
- Rattus norvegicus (Rat): Nsf (Q9QUL6), Vcp (P46462), Vps4a (Q793F9)
- Rhizobium rhizogenes (Agrobacterium rhizogenes): virD4 (P13464)
- Saccharomyces cerevisiae (strain ATCC 204508 / S288c) (Baker's yeast): CDC48 (P25694)
- Schizosaccharomyces pombe (strain 972 / ATCC 24843) (Fission yeast): cdc48 (Q9P3A7), vps4 (Q09803)
- Sus scrofa (Pig): VCP (P03974)
- Xanthomonas citri pv. citri (strain 306): virD4 (A0AAI7ZGC9), virB11 (A0AAI7ZGA5)
- Xenopus laevis (African clawed frog): vcp (P23787)
- Xenopus tropicalis (Western clawed frog) (Silurana tropicalis): vcp (Q6GL04)
